Reaction: 1,2-Diacyl-sn-glycerol(16:0/20:4(5Z,8Z,11Z,14Z)) (MNXM1091516) + Phosphatidylcholine(18:0/16:0) (MNXM1093749) = 1-18:0-2-lysophosphatidylcholine (MNXM1091651) + Triacylglycerol (16:0/20:4(5Z,8Z,11Z,14Z)/16:0) (MNXM1094179)
Not balanced or not checked.
Compounds:
- 1,2-Diacyl-sn-glycerol(16:0/20:4(5Z,8Z,11Z,14Z)) (MNXM1091516; biggM:12dgr160204n6)
- Phosphatidylcholine(18:0/16:0) (MNXM1093749; biggM:pc180160)
- 1-18:0-2-lysophosphatidylcholine (MNXM1091651; biggM:1agpc180)
- Triacylglycerol (16:0/20:4(5Z,8Z,11Z,14Z)/16:0) (MNXM1094179; biggM:tag160204n6160)

The same reaction in each source database:
- BiGG: 1-18:0-2-lysophosphatidylcholine + Triacylglycerol (16:0/20:4(5Z,8Z,11Z,14Z)/16:0) = Phosphatidylcholine(18:0/16:0) + 1,2-Diacyl-sn-glycerol(16:0/20:4(5Z,8Z,11Z,14Z))

Names: Phospholipid: diacylglycerol acyltransferase (16:0/20:4(5Z,8Z,11Z,14Z)/16:0)

Source identifiers: BiGG PLDAGAT_PALM_ARA_PALM_PC_4_c
MetaNetX MNXR161871
